An integrated network of the significant KEGG pathways with their temporal perturbation patterns
Time series gene expression profiling and temporal regulatory pathway analysis of BMP6 induced osteoblast differentiation and mineralization. Weijun Luo, et al. BMC Syst Biol. 2011;5:82-82. PMC3126716, F4

An integrated network of the significant KEGG pathways with their temporal perturbation patterns. Significant KEGG pathways (colored pie charts) or closely related other pathways (text only) are connected by arrows as indicated in the KEGG database. The mean t-statistics from multiple one-on-one comparisons at four different time points are plotted in pseudo heat color in the pie nodes as the average perturbation magnitude for significant KEGG pathways. Full names for some abbreviated KEGG pathways are: Cytokine-cytokine receptor interaction (Cytokine), Ubiquitin mediated proteolysis (Ublysis), Phosphatidylinositol signaling system (phosph).
